Cohesin (Cohesin (mytotic))
Signalling relations curated in SPIKE. Organism: Homo sapiens.
Proper cohesion of sister chromatids is a prerequisite for the correct segregation of chromosomes during cell division. The cohesin multiprotein complex is required for sister chromatid cohesion. In somatic and germ cells This complex is composed partly of two structural maintenance of chromosomes (SMC) proteins, SMC3 and either SMC1L2 or the protein encoded by this gene. Most of the cohesin complexes dissociate from the chromosomes before mitosis, although those complexes at the kinetochore remain. Therefore, the complex is thought to be an important part of functional kinetochores.

Complex with members: SMC1A, SMC3, RAD21, STAG1, STAG2
Upstream: DSB activates (+) Cohesin by physical interaction, acting on RAD21 [Nasmyth 2009, PMID 19886810] [Watrin 2006, PMID 16876157]
Upstream: PLK1 inhibits (-) Cohesin by phosphorylation, acting on SMC1A [Weitzer 2002, PMID 11970886]
Upstream: ESPL1 inhibits (-) Cohesin, acting on SMC1A [Amon 2001, PMID 11146641]
Upstream: shugoshin activates (+) Cohesin, acting on SMC1B [McGuinness 2005, PMID 15737064]
Upstream: CDCA5 activates (+) Cohesin by mrna stability, acting on SMC3 [Schmitz 2007, PMID 17349791]
Downstream: Cohesin regulates (effect not stated) centromere-kinetochore by physical interaction, acting on CENPE [Weitzer 2002, PMID 11970886]